MNXR193970: reaction in the MetaNetX namespace

Reaction: UDP (MNXM1102128) + lipid A-core oligosaccharide (Brucella) (MNXM1132957) + H(+) (MNXM1) = UDP-alpha-D-glucosamine (MNXM1104814) + beta-Glc-(1->4)-Kdo-(2->4)-{beta-GlcN-(1->4)-[beta-GlcN-(1->6)]-beta-GlcN-(1->3)-alpha-Man-(1->5)}-Kdo-(2->6)-[lipid A] (Brucella) (MNXM1132960)
Mass and charge balanced.
Compounds:
- UDP (MNXM1102128; chebi:58223), C9H11N2O12P2, charge -3, SMILES O=C1C=CN([C@@H]2O[C@H](COP(=O)([O-])OP(=O)([O-])[O-])[C@@H](O)[C@H]2O)C(=O)N1
- lipid A-core oligosaccharide (Brucella) (MNXM1132957; metacycM:CPD2B4Q-2), C168H308N8O64P2, charge -2, SMILES CCCCCCCCCCCCCCCC(=O)O[C@H](CCCCCCCCCCCCC)CC(=O)N[C@@H]1[C@@H](NC(=O)C[C@@H](CCCCCCCCC)OC(=O)CCCCCCCCCCCCCCC)[C@H](OC[C@H]2O[C@H](OP(=O)([O-])[O-])[C@H](NC(=O)C[C@@H](CCCCCCCCC)OC(=O)CCCCCCCCCCCCCCC)[C@@H](NC(=O)C[C@H](O)CCCCCCCCCCCCC)[C@@H]2O)O[C@H](CO[C@]2(C(=O)[O-])C[C@@H](O[C@]3(C(=O)[O-])C[C@@H](O[C@@H]4O[C@H](CO)[C@@H](O)[C@H](O)[C@H]4O)[C@@H](O)[C@@H]([C@H](O)CO)O3)[C@@H](O[C@@H]3O[C@H](CO)[C@@H](O)[C@H](O[C@@H]4O[C@H](CO[C@@H]5O[C@H](CO)[C@@H](O)[C@H](O)[C@H]5[NH3+])[C@@H](O[C@@H]5O[C@H](CO[C@@H]6O[C@H](CO)[C@@H](O)[C@H](O)[C@H]6[NH3+])[C@@H](O)[C@H](O)[C@H]5[NH3+])[C@H](O)[C@H]4[NH3+])[C@@H]3O)[C@@H]([C@H](O)CO)O2)[C@H]1OP(=O)([O-])[O-]
- H(+) (MNXM1; mnx:PROTON), H, charge 1, SMILES [H+]
- UDP-alpha-D-glucosamine (MNXM1104814; chebi:78718), C15H24N3O16P2, charge -1, SMILES [NH3+][C@H]1[C@@H](OP(=O)([O-])OP(=O)([O-])OC[C@H]2O[C@@H](N3C=CC(=O)NC3=O)[C@H](O)[C@@H]2O)O[C@H](CO)[C@@H](O)[C@@H]1O
- beta-Glc-(1->4)-Kdo-(2->4)-{beta-GlcN-(1->4)-[beta-GlcN-(1->6)]-beta-GlcN-(1->3)-alpha-Man-(1->5)}-Kdo-(2->6)-[lipid A] (Brucella) (MNXM1132960; metacycM:CPD2B4Q-24), C162H296N7O60P2, charge -3, SMILES CCCCCCCCCCCCCCCC(=O)O[C@H](CCCCCCCCCCCCC)CC(=O)N[C@@H]1[C@@H](NC(=O)C[C@@H](CCCCCCCCC)OC(=O)CCCCCCCCCCCCCCC)[C@H](OC[C@H]2O[C@H](OP(=O)([O-])[O-])[C@H](NC(=O)C[C@@H](CCCCCCCCC)OC(=O)CCCCCCCCCCCCCCC)[C@@H](NC(=O)C[C@H](O)CCCCCCCCCCCCC)[C@@H]2O)O[C@H](CO[C@]2(C(=O)[O-])C[C@@H](O[C@]3(C(=O)[O-])C[C@@H](O[C@@H]4O[C@H](CO)[C@@H](O)[C@H](O)[C@H]4O)[C@@H](O)[C@@H]([C@H](O)CO)O3)[C@@H](O[C@@H]3O[C@H](CO)[C@@H](O)[C@H](O[C@@H]4O[C@H](CO[C@@H]5O[C@H](CO)[C@@H](O)[C@H](O)[C@H]5[NH3+])[C@@H](O[C@@H]5O[C@H](CO)[C@@H](O)[C@H](O)[C@H]5[NH3+])[C@H](O)[C@H]4[NH3+])[C@@H]3O)[C@@H]([C@H](O)CO)O2)[C@H]1OP(=O)([O-])[O-]
EC numbers: 2.4.1

The same reaction in each source database:
- MetaCyc RXN2B4Q-60: UDP-alpha-D-glucosamine + beta-Glc-(1->4)-Kdo-(2->4)-{beta-GlcN-(1->4)-[beta-GlcN-(1->6)]-beta-GlcN-(1->3)-alpha-Man-(1->5)}-Kdo-(2->6)-[lipid A] (Brucella) => lipid A-core oligosaccharide (Brucella) + UDP + H+
